Metabolism of proteins

Organism: Homo sapiens
Source: Reactome R-HSA-392499; GO: protein metabolic process (GO:0019538)

Contains the pathways:
- Peptide hormone metabolism
- Regulation of IGF Activity by IGFBP
- Protein repair
- Translation
- Protein folding
- Surfactant metabolism
- Mitochondrial protein degradation
- Amyloid fiber formation
- Post-translational protein modification

Metabolism of proteins, as annotated here, covers the full life cycle of a protein from its synthesis to its posttranslational modification and degradation, at various levels of specificity. Protein synthesis is accomplished through the process of Translation of an mRNA sequence into a polypeptide chain. Protein folding is achieved through the function of molecular chaperones which recognize and associate with proteins in their non-native state and facilitate their folding by stabilizing the conformation of productive folding intermediates (Young et al. 2004). Following translation, many newly formed proteins undergo Post-translational protein modification, essentially irreversible covalent modifications critical for their mature locations and functions (Knorre et al. 2009), including gamma carboxylation, synthesis of GPI-anchored proteins, asparagine N-linked glycosylation, O-glycosylation, SUMOylation, ubiquitination, deubiquitination, RAB geranylgeranylation, methylation, carboxyterminal post-translational modifications, neddylation, and phosphorylation. Peptide hormones are synthesized as parts of larger precursor proteins whose cleavage in the secretory system (endoplasmic reticulum, Golgi apparatus, secretory granules) is annotated in Peptide hormone metabolism. After secretion, peptide hormones are modified and degraded by extracellular proteases (Chertow, 1981 PMID:6117463). Protein repair enables the reversal of damage to some amino acid side chains caused by reactive oxygen species. Pulmonary surfactants are lipids and proteins that are secreted by the alveolar cells of the lung that decrease surface tension at the air/liquid interface within the alveoli to maintain the stability of pulmonary tissue (Agassandian and Mallampalli 2013). Nuclear regulation, transport, metabolism, reutilization, and degradation of surfactant are described in the Surfactant metabolism pathway. Amyloid fiber formation, the accumulation of mostly extracellular deposits of fibrillar proteins, is associated with tissue damage observed in numerous diseases including late phase heart failure (cardiomyopathy) and neurodegenerative diseases such as Alzheimer's, Parkinson's, and Huntington's.
Evidence (PubMed): 6117463, 23026158, 17998403, 22649613

Participating genes (sub-pathways included) (2144): A4GNT, AAAS, AARS1, AARS2, ABCA3, ABCE1, ABRAXAS1, ABRAXAS2, ACAD8, ACADSB, ACAT1, ACE, ACE2, ACHE, ACO2, ACOT2, ACTB, ACTL6A, ACTR10, ACTR1A, ACTR5, ACTR8, ADA2, ADAM10, ADAMTS1, ADAMTS10, ADAMTS12, ADAMTS13, ADAMTS14, ADAMTS15, ADAMTS16, ADAMTS17, ADAMTS18, ADAMTS19, ADAMTS2, ADAMTS20, ADAMTS3, ADAMTS4, ADAMTS5, ADAMTS6, ADAMTS7, ADAMTS8, ADAMTS9, ADAMTSL1, ADAMTSL2, ADAMTSL3, ADAMTSL4, ADAMTSL5, ADGRF5, ADORA2A, ADORA2B, ADRA2A, ADRA2C, ADRB2, ADRM1, AFG3L2, AFP, AGBL1, AGBL2, AGBL3, AGBL4, AGBL5, AGT, AGTPBP1, AHSG, AIMP1, AIMP2, ALAS1, ALB, ALDH18A1, ALDH1B1, ALDH2, ALG1, ALG10, ALG10B, ALG11, ALG12, ALG13, ALG14, ALG2, ALG3, ALG5, ALG6, ALG8, ALG9, ALPG, ALPI, ALPL, AMBN, AMDHD2, AMELX, AMER1, AMFR, AMTN, ANK1, ANK2, ANK3, ANKRD28, ANKRD9, ANKZF1, ANO8, ANPEP, AP3M1, APC, APCS, APEH, APH1A, APH1B, APLP2, APOA1, APOA2, APOA4, APOA5, APOB, APOE, APOL1, APP, AR, ARCN1, AREG, ARF1, ARF3, ARF4, ARF5, ARFGAP1, ARFGAP2, ARFGAP3, ARFGEF2, ARG2, ARL2, ARRB1, ARRB2, ARSA, ARSB, ARSD, ARSF, ARSG, ARSH, ARSI, ARSJ, ARSK, ARSL, ART3, ART4, ASB1, ASB10, ASB11, ASB12, ASB13, ASB14, ASB15, ASB16, ASB17, ASB18, ASB2, ASB3, ASB4, ASB5, ASB6, ASB7, ASB8, ASB9, ASCC2, ASCC3, ASGR1, ASGR2, ASPH, ASXL1, ASXL2, ATP5F1A, ATP5F1B, ATP5F1C, ATP5MG, ATP5PD, ATP5PF, ATP5PO, ATP6, ATP6AP2, ATP8, ATXN3, ATXN3L, ATXN7, AURKA, AURKAIP1, AURKB, AXIN1, AXIN2, B2M, B3GALNT2, B3GLCT, B3GNT2, B3GNT3, B3GNT4, B3GNT5, B3GNT6, B3GNT7, B3GNT8, B3GNT9, B4GALNT2, B4GALT1, B4GALT2, B4GALT3, B4GALT4, B4GALT5, B4GALT6, B4GAT1, BABAM1, BABAM2, BACE1, BAP1, BARD1, BCHE, BCL10, BDH1, BECN1, BET1, BET1L, BGLAP, BIRC2, BIRC3, BIRC5, BLM, BMI1, BMP15, BMP4, BPIFB2, BRCA1, BRCC3, BST1, BTBD1, BTBD6, BTRC, C1GALT1, C1GALT1C1, C3, C4A, CALB1, CALCA, CALM1, CALR, CALU, CAMKMT, CAND1, CANX, CAPZA1, CAPZA2, CAPZA3, CAPZB, CARS1, CARS2, CASP8AP2, CBX2, CBX4, CBX5, CBX8, CCDC22, CCDC59, CCDC8, CCN1, CCNA1, CCNA2, CCNE1, CCNE2, CCNF, CCP110, CCT2, CCT3, CCT4, CCT5, CCT6A, CCT6B, CCT7, CCT8, CD109, CD52, CD55, CD59, CDC20, CDC25A, CDC34, CDC73, CDCA8, CDH2, CDK1, CDKN1A, CDKN2A, CDX2, CEACAM5, CEACAM7, CES1, CETN2, CFP, CFTR, CGA, CGB3, CHCHD1, CHCHD2, CHD3, CHGB, CHM, CHML, CHRDL1, CHST10, CHST4, CHST8, CISH, CKAP4, CLPP, CLPX, CLSPN, CLTRN, CMA1, CMAS, CNIH1, CNIH2, CNIH3, CNTN3, CNTN4, CNTN5, COG1, COG2, COG3, COG4, COG5, COG6, COG7, COG8, COL7A1, COMMD1, COMMD10, COMMD2, COMMD3, COMMD4, COMMD5, COMMD6, COMMD7, COMMD8, COMMD9, COP1, COPA, COPB1, COPB2, COPE, COPG1, COPG2, COPS2, COPS3, COPS4, COPS5, COPS6, COPS7A, COPS7B, COPS8, COPZ1, COPZ2, COX1, COX2, COX3, COX4I1, COX5A, COX5B, CP, CPA3, CPB1, CPB2, CPE, CPM, CREBBP, CRHR2, CRPPA, CS, CSF1, CSF2RA, CSF2RB, CSNK1D, CSNK2A1, CSNK2A2, CSNK2B, CST3, CTBP1, CTNNB1, CTR9, CTSA, CTSC, CTSD, CTSG, CTSH, CTSZ, CUL1, CUL2, CUL3, CUL4A, CUL4B, CUL5, CUL7, CUL9, CYLD, CYTB, DAD1, DAG1, DAP3, DARS1, DARS2, DAXX, DBT, DCAF10, DCAF11, DCAF13, DCAF16, DCAF17, DCAF4, DCAF5, DCAF6, DCAF7, DCAF8, DCTN1, DCTN2, DCTN3, DCTN4, DCTN5, DCTN6, DCUN1D1, DCUN1D2, DCUN1D3, DCUN1D4, DCUN1D5, DDA1, DDB1, DDB2, DDOST, DDX17, DDX5, DERL1, DERL2, DHDDS, DHPS, DHRSX, DLAT, DLD, DLST, DMBT1, DMP1, DNAJC24, DNAJC3, DNMT1, DNMT3A, DNMT3B, DOHH, DOLK, DOLPP1, DPAGT1, DPH1, DPH2, DPH3, DPH5, DPH6, DPH7, DPM1, DPM2, DPM3, DPP3, DPP4, DRG1, DRG2, DTL, DYNC1H1, DYNC1I1, DYNC1I2, DYNC1LI1, DYNC1LI2, DYNLL1, DYNLL2, EARS2, ECH1, ECI1, EDEM1, EDEM2, EDEM3, EEF1A1, EEF1A1P5, EEF1A2, EEF1AKMT1, EEF1AKMT2, EEF1B2, EEF1D, EEF1E1, EEF1G, EEF2, EEF2KMT, EID3, EIF1AX, EIF2AK2, EIF2B1, EIF2B2, EIF2B3, EIF2B4, EIF2B5, EIF2S1, EIF2S2, EIF2S3, EIF3A, EIF3B, EIF3C, EIF3D, EIF3E, EIF3F, EIF3G, EIF3H, EIF3I, EIF3J, EIF3K, EIF3L, EIF3M, EIF4A1, EIF4A2, EIF4B, EIF4E, EIF4EBP1, EIF4G1, EIF4H, EIF5, EIF5A, EIF5A2, EIF5B, ELOB, ELOC, EMID1, ENAM, ENGASE, ENPEP, ENST00000410687, ENST00000410707, EP300, EPAS1, EPRS1, ERAL1, ERCC8, ERO1B, ESR1, ETF1, ETFB, ETFBKMT, EVA1A, EXOC1, EXOC2, EXOC3, EXOC4, EXOC5, EXOC6, EXOC7, EXOC8, F10, F2, F5, F7, F8, F9, FAM20A, FAM20C, FARS2, FARSA, FARSB, FAU, FBN1, FBXL12, FBXL13, FBXL14, FBXL15, FBXL16, FBXL18, FBXL19, FBXL20, FBXL21P, FBXL22, FBXL3, FBXL4, FBXL5, FBXL7, FBXL8, FBXO10, FBXO11, FBXO15, FBXO17, FBXO2, FBXO21, FBXO22, FBXO27, FBXO30, FBXO31, FBXO32, FBXO4, FBXO40, FBXO41, FBXO44, FBXO6, FBXO7, FBXO9, FBXW10, FBXW11, FBXW12, FBXW2, FBXW4, FBXW5, FBXW7, FBXW8, FBXW9, FCGR3B, FCSK, FDX1, FECH, FEM1A, FEM1B, FEM1C, FFAR1, FFAR4, FGA, FGF23, FGG, FH, FKBP8, FKBP9, FKRP, FKTN, FN1, FN3K, FN3KRP, FOLR1, FOLR2, FOXK1, FOXK2, FOXL2, FOXO4, FPGT, FSHB, FSTL1, FSTL3, FUCA1, FUCA2, FUOM, FURIN, FUT3, FUT8, GADD45GIP1, GALNT1, GALNT10, GALNT11, GALNT12, GALNT13, GALNT14, GALNT15, GALNT16, GALNT17, GALNT18, GALNT2, GALNT3, GALNT4, GALNT5, GALNT6, GALNT7, GALNT8, GALNT9, GALNTL5, GALNTL6, GAN, GANAB, GAPDHS, GARS1, GAS6, GATA3, GATA4, GATA6, GBA1, GBF1, GCG, GCNT1, GCNT3, GCNT4, GCNT7, GCSH, GFM1, GFM2, GFPT1, GFPT2, GFUS, GGA1, GGA2, GGA3, GGCX, GH1, GHRL, GIP, GLB1, GLUD1, GMDS, GMPPA, GMPPB, GNA11, GNA14, GNA15, GNAQ, GNAT3, GNB1, GNB2, GNB3, GNB4, GNB5, GNE, GNG10, GNG11, GNG12, GNG13, GNG2, GNG3, GNG4, GNG5, GNG7, GNG8, GNGT1, GNGT2, GNPNAT1, GOLGA2, GOLGB1, GOLM1, GORASP1, GOSR1, GOSR2, GP2, GPAA1, GPC3, GPIHBP1, GPLD1, GPR119, GPS1, GRIA1, GRP, GSN, GSPT1, GSPT2, GZMH, H2AB1, H2AC1, H2AC11, H2AC12, H2AC14, H2AC18, H2AC20, H2AC21, H2AC25, H2AC4, H2AC6, H2AC7, H2AX, H2AZ1, H2BC1, H2BC11, H2BC12, H2BC12L, H2BC13, H2BC14, H2BC15, H2BC17, H2BC18, H2BC21, H2BC26, H2BC3, H2BC4, H2BC5, H2BC9, H3-3A, H3C1, H3C15, H4C1, HADH, HARS1, HARS2, HBS1L, HCFC1, HDAC1, HDAC2, HDAC3, HDAC4, HDAC7, HEMK2, HERC2, HGS, HIC1, HIF1A, HIF3A, HIPK2, HK1, HLA-A, HLA-B, HLTF, HMGCS2, HNRNPC, HNRNPK, HRC, HSD17B10, HSP90B1, HSPA8, HSPA9, HSPD1, HSPG2, HTRA2, IAPP, IARS1, IARS2, ICMT, IDE, IDH2, IDH3A, IFIH1, IGF1, IGF2, IGFALS, IGFBP1, IGFBP2, IGFBP3, IGFBP4, IGFBP5, IGFBP6, IGFBP7, IKBKE, IKBKG, IL33, IL6, INCENP, ING2, INHA, INHBA, INHBB, INHBC, INHBE, INO80, INO80B, INO80C, INO80D, INO80E, INS, ISL1, ITIH2, ITM2B, IZUMO1R, J01866, JMJD4, JMJD6, JMJD7, JOSD1, JOSD2, KARS1, KAT2A, KAT2B, KBTBD13, KBTBD6, KBTBD7, KBTBD8, KCTD6, KCTD7, KDELR1, KDELR2, KDELR3, KDM1B, KDM8, KEAP1, KGD4, KIF13A, KIF5A, KIF5B, KIF5C, KIFC3, KIN, KLF4, KLHDC10, KLHL11, KLHL13, KLHL2, KLHL20, KLHL21, KLHL22, KLHL25, KLHL3, KLHL41, KLHL42, KLHL5, KLHL9, KLK1, KLK13, KLK2, KLK3, KNG1, KTN1, L3MBTL2, LAMB1, LAMB2, LAMC1, LARGE1, LARGE2, LARS1, LARS2, LDHD, LEO1, LEP, LGALS1, LHB, LIAS, LIPT1, LIPT2, LMAN1, LMAN1L, LMAN2, LMAN2L, LMCD1, LMO7, LONP1, LONP2, LRR1, LRRC41, LRRC49, LSAMP, LTBP1, LTF, LTN1, LY6D, LY6E, LY6G6C, LY6G6D, LY6H, LY6K, LYPD1, LYPD2, LYPD3, LYPD4, LYPD5, LYPD6B, LYPD8, LYZ, M11167, M13699, MAGT1, MALSU1, MAN1A1, MAN1A2, MAN1B1, MAN1C1, MAN2A1, MAN2A2, MANEA, MAP3K7, MARCHF6, MARS1, MARS2, MAT2B, MATN3, MAVS, MBD1, MBD5, MBD6, MBOAT4, MBTPS1, MCFD2, MCRS1, MDC1, MDGA1, MDGA2, MDH2, MDM2, MDM4, ME2, MELTF, MEN1, MEPE, METTL21A, METTL22, MFGE8, MGAT1, MGAT2, MGAT3, MGAT4A, MGAT4B, MGAT4C, MGAT5, MGAT5B, MIA2, MIA3, MICU2, MIEF1, MITF, MLEC, MME, MMP1, MMP2, MMRN1, MMRN2, MOGS, MPDU1, MPI, MRPL1, MRPL10, MRPL11, MRPL12, MRPL13, MRPL14, MRPL15, MRPL16, MRPL17, MRPL18, MRPL19, MRPL2, MRPL20, MRPL21, MRPL22, MRPL23, MRPL24, MRPL27, MRPL28, MRPL3, MRPL30, MRPL32, MRPL33, MRPL34, MRPL35, MRPL36, MRPL37, MRPL38, MRPL39, MRPL4, MRPL40, MRPL41, MRPL42, MRPL43, MRPL44, MRPL45, MRPL46, MRPL47, MRPL48, MRPL49, MRPL50, MRPL51, MRPL52, MRPL53, MRPL54, MRPL55, MRPL57, MRPL58, MRPL9, MRPS10, MRPS11, MRPS12, MRPS14, MRPS15, MRPS16, MRPS17, MRPS18A, MRPS18B, MRPS18C, MRPS2, MRPS21, MRPS22, MRPS23, MRPS24, MRPS25, MRPS26, MRPS27, MRPS28, MRPS30, MRPS31, MRPS33, MRPS34, MRPS35, MRPS5, MRPS6, MRPS7, MRPS9, MRRF, MRTFA, MSLN, MSRA, MSRB1, MSRB2, MSRB3, MT-ATP6, MT-ATP8, MT-CO1, MT-CO2, MT-CO3, MT-CYB, MT-ND1, MT-ND2, MT-ND3, MT-ND4, MT-ND4L, MT-ND5, MT-ND6, MT-RNR1, MT-RNR2, MT-TA, MT-TC, MT-TD, MT-TE, MT-TF, MT-TG, MT-TH, MT-TI, MT-TK, MT-TL1, MT-TL2, MT-TM, MT-TN, MT-TP, MT-TQ, MT-TR, MT-TS1, MT-TS2, MT-TT, MT-TV, MT-TW, MT-TY, MTA1, MTFMT, MTIF2, MTIF3, MTRES1, MTRF1, MTRF1L, MTRFR, MUC1, MUC12, MUC13, MUC15, MUC16, MUC17, MUC19, MUC2, MUC20, MUC21, MUC3A, MUC3B, MUC4, MUC5AC, MUC5B, MUC6, MUC7, MUCL1, MUL1, MVD, MXRA8, MYC, MYO5A, MYRIP, MYSM1, NADK2, NAE1, NAGK, NANP, NANS, NAPA, NAPB, NAPG, NAPSA, NARS1, NARS2, NAT8, NAT8B, NCOA1, NCOA2, NCOR2, NCSTN, ND1, ND2, ND3, ND4, ND4L, ND5, ND6, NDC1, NDUFA13, NDUFA2, NDUFAB1, NDUFB6, NDUFS1, NDUFS3, NDUFV1, NDUFV3, NEDD8, NEGR1, NEMF, NEU1, NEU2, NEU3, NEU4, NEURL2, NFE2L2, NFKB2, NFKBIA, NFRKB, NFU1, NGLY1, NICN1, NLRP3, NOD1, NOD2, NOP56, NOP58, NOTUM, NPL, NPLOC4, NPM1, NPPA, NR1H2, NR1H3, NR1H4, NR1I2, NR2C1, NR3C1, NR3C2, NR4A2, NR5A1, NR5A2, NRIP1, NRN1, NRN1L, NSF, NSMCE1, NSMCE2, NSMCE3, NSMCE4A, NTM, NTNG1, NTNG2, NUB1, NUCB1, NUDT14, NUP107, NUP133, NUP153, NUP155, NUP160, NUP188, NUP205, NUP210, NUP214, NUP35, NUP37, NUP42, NUP43, NUP50, NUP54, NUP58, NUP62, NUP85, NUP88, NUP93, NUP98, NUS1, OBSL1, ODAM, OGDH, OGFOD1, OGT, OMA1, OPA1, OPCML, OS9, OST4, OSTC, OTOA, OTUB1, OTUB2, OTUD3, OTUD5, OTUD7A, OTUD7B, OTULIN, OXA1L, OXCT1, OXSM, P2RY2, P4HB, PAAF1, PABPC1, PAF1, PALB2, PAPPA, PAPPA2, PARK7, PARP1, PARS2, PAX6, PCCB, PCGF2, PCMT1, PCNA, PCSK1, PCSK2, PCSK9, PDCL, PDHA1, PDHB, PDIA3, PDIA6, PDK1, PELO, PENK, PEX10, PEX12, PEX13, PEX14, PEX2, PEX5, PFDN1, PFDN2, PFDN4, PFDN5, PFDN6, PGA3, PGA4, PGA5, PGAP1, PGM3, PGR, PHC1, PHC2, PHC3, PIAS1, PIAS2, PIAS3, PIAS4, PIGA, PIGB, PIGC, PIGF, PIGG, PIGH, PIGK, PIGL, PIGM, PIGN, PIGO, PIGP, PIGQ, PIGS, PIGT, PIGU, PIGV, PIGW, PIGX, PIGY, PIGZ, PLA2G7, PLAUR, PLET1, PLG, PML, PMM1, PMM2, PMPCA, PNPLA2, POFUT2, POFUT3, POFUT4, POLB, POM121, POM121C, POMC, POMGNT1, POMGNT2, POMK, POMP, POMT1, POMT2, PPA1, PPA2, PPARA, PPARG, PPARGC1A, PPP6C, PPP6R1, PPP6R3, PREB, PRELID1, PRKACA, PRKCSH, PRKDC, PRKN, PRL, PRMT3, PRND, PROC, PROS1, PROZ, PRSS21, PRSS23, PRSS41, PSCA, PSENEN, PSMA1, PSMA2, PSMA3, PSMA4, PSMA5, PSMA6, PSMA7, PSMA8, PSMB1, PSMB10, PSMB11, PSMB2, PSMB3, PSMB4, PSMB5, PSMB6, PSMB7, PSMB8, PSMB9, PSMC1, PSMC2, PSMC3, PSMC4, PSMC5, PSMC6, PSMD1, PSMD10, PSMD11, PSMD12, PSMD13, PSMD14, PSMD2, PSMD3, PSMD4, PSMD5, PSMD6, PSMD7, PSMD8, PSMD9, PSME1, PSME2, PSME3, PSME4, PSMF1, PSMG1, PSMG2, PSMG3, PSMG4, PTCD3, PTEN, PTP4A2, PTRH2, PUM2, QARS1, QSOX1, QTGAL, RAB10, RAB11A, RAB11B, RAB12, RAB13, RAB14, RAB15, RAB17, RAB18, RAB19, RAB1A, RAB1B, RAB20, RAB21, RAB22A, RAB23, RAB24, RAB25, RAB26, RAB27A, RAB27B, RAB29, RAB2A, RAB2B, RAB30, RAB31, RAB32, RAB33A, RAB33B, RAB34, RAB35, RAB36, RAB37, RAB38, RAB39A, RAB39B, RAB3A, RAB3B, RAB3C, RAB3D, RAB40A, RAB40B, RAB40C, RAB41, RAB42, RAB43, RAB44, RAB4A, RAB4B, RAB5A, RAB5B, RAB5C, RAB6A, RAB6B, RAB7A, RAB7B, RAB8A, RAB8B, RAB9A, RAB9B, RABGGTA, RABGGTB, RAD18, RAD21, RAD23A, RAD23B, RAD52, RAE1, RAET1G, RAET1L, RANBP2, RANGAP1, RARA, RARS1, RARS2, RBBP5, RBBP7, RBX1, RCCD1, RCE1, RCHY1, RCN1, RECK, RELA, REN, RENBP, RFT1, RGS11, RGS6, RGS7, RGS9, RHOA, RHOT1, RIGI, RING1, RIOX1, RIOX2, RIPK1, RIPK2, RNF103, RNF123, RNF128, RNF135, RNF139, RNF144A, RNF146, RNF152, RNF168, RNF181, RNF185, RNF2, RNF20, RNF40, RNF5, RNF7, RORA, RPA1, RPL10, RPL10A, RPL10L, RPL11, RPL12, RPL13, RPL13A, RPL14, RPL15, RPL17, RPL18, RPL18A, RPL19, RPL21, RPL22, RPL22L1, RPL23, RPL23A, RPL24, RPL26, RPL26L1, RPL27, RPL27A, RPL28, RPL29, RPL3, RPL30, RPL31, RPL32, RPL34, RPL35, RPL35A, RPL36, RPL36A, RPL36AL, RPL37, RPL37A, RPL38, RPL39, RPL39L, RPL3L, RPL4, RPL41, RPL5, RPL6, RPL7, RPL7A, RPL8, RPL9, RPLP0, RPLP1, RPLP2, RPN1, RPN2, RPS10, RPS11, RPS12, RPS13, RPS14, RPS15, RPS15A, RPS16, RPS17, RPS18, RPS19, RPS2, RPS20, RPS21, RPS23, RPS24, RPS25, RPS26, RPS27, RPS27A, RPS27L, RPS28, RPS29, RPS3, RPS3A, RPS4X, RPS4Y1, RPS4Y2, RPS5, RPS6, RPS7, RPS8, RPS9, RPSA, RRAGA, RTF1, RTN4RL1, RTN4RL2, RUVBL1, RWDD1, RWDD3, RXRA, RXYLT1, SAA1, SAE1, SAFB, SAR1B, SARS1, SARS2, SATB1, SATB2, SBSPON, SCFD1, SCG2, SCG3, SCMH1, SDC2, SEC11A, SEC11C, SEC13, SEC16A, SEC16B, SEC22A, SEC22B, SEC22C, SEC23A, SEC23IP, SEC24A, SEC24B, SEC24C, SEC24D, SEC31A, SEC31B, SEC61A1, SEC61A2, SEC61B, SEC61G, SEH1L, SEL1L, SELENOS, SEM1, SEMA5A, SEMA5B, SEMG1, SENP1, SENP2, SENP5, SENP8, SERPINA1, SERPINA10, SERPINC1, SERPIND1, SFTA3, SFTPA1, SFTPA2, SFTPB, SFTPC, SFTPD, SHISA5, SHMT2, SHPRH, SIAH1, SIAH2, SIN3A, SKIC2, SKIC8, SKP1, SKP2, SLC17A5, SLC25A5, SLC25A6, SLC30A5, SLC30A8, SLC34A1, SLC34A2, SLC35A1, SLC35A4, SLC35C1, SMAD1, SMAD2, SMAD3, SMAD4, SMAD7, SMC1A, SMC3, SMC5, SMC6, SMDT1, SMURF2, SNCA, SNCAIP, SNX3, SOCS2, SOCS3, SOCS5, SOCS6, SORL1, SP100, SP3, SPACA4, SPARCL1, SPCS1, SPCS2, SPCS3, SPG7, SPHK1, SPON1, SPON2, SPP1, SPP2, SPRN, SPSB1, SPSB2, SPSB3, SPSB4, SPTA1, SPTAN1, SPTB, SPTBN1, SPTBN2, SPTBN4, SPTBN5, SQSTM1, SRD5A3, SRP14, SRP19, SRP54, SRP68, SRP72, SRP9, SRPRA, SRPRB, SSBP1, SSPOP, SSR1, SSR2, SSR3, SSR4, ST3GAL1, ST3GAL2, ST3GAL3, ST3GAL4, ST3GAL5, ST3GAL6, ST6GAL1, ST6GAL2, ST6GALNAC1, ST6GALNAC2, ST6GALNAC3, ST6GALNAC4, ST6GALNAC5, ST6GALNAC6, ST8SIA1, ST8SIA2, ST8SIA3, ST8SIA4, ST8SIA5, ST8SIA6, STAG1, STAG2, STAM, STAM2, STAMBP, STAMBPL1, STAR, STARD7, STAT3, STC2, STS, STT3A, STT3B, STX17, STX1A, STX5, SUCLG2, SUDS3, SUMF1, SUMF2, SUMO1, SUMO2, SUMO3, SUZ12, SVBP, SYVN1, TAB1, TADA2B, TADA3, TAF10, TAF9B, TARS1, TARS2, TBC1D20, TBCA, TBCB, TBCC, TBCD, TBCE, TCF25, TCF7L2, TCP1, TDG, TECTA, TECTB, TEX101, TF, TFAM, TFAP2A, TFAP2B, TFAP2C, TFG, TFPT, TGFA, TGFB1, TGFBI, TGFBR1, TGFBR2, TGOLN2, THBS1, THBS2, THRA, THRB, THSD1, THSD4, THSD7A, THSD7B, THY1, TIMM10, TIMM17A, TIMM22, TIMM9, TIMP1, TMED10, TMED2, TMED3, TMED7, TMED9, TMEM115, TMEM129, TMEM132A, TMEM258, TNC, TNFAIP3, TNIP1, TNIP2, TNIP3, TNKS, TNKS2, TOMM20, TOMM70, TOP1, TOP2A, TOP2B, TOPORS, TP53, TP53BP1, TPGS1, TPGS2, TPR, TPST1, TPST2, TRAF2, TRAF3, TRAF6, TRAM1, TRAPPC1, TRAPPC10, TRAPPC2, TRAPPC2L, TRAPPC3, TRAPPC4, TRAPPC5, TRAPPC6A, TRAPPC6B, TRAPPC9, TRIAP1, TRIM13, TRIM25, TRIM27, TRIM28, TRIM4, TRIP4, TRMT112, TRRAP, TSFM, TSHB, TSPAN14, TSPAN15, TSPAN33, TSPAN5, TTF1, TTL, TTLL1, TTLL10, TTLL11, TTLL12, TTLL13, TTLL2, TTLL3, TTLL4, TTLL5, TTLL6, TTLL7, TTLL8, TTLL9, TTR, TUBA1A, TUBA1B, TUBA1C, TUBA3C, TUBA3D, TUBA3E, TUBA4A, TUBA4B, TUBA8, TUBAL3, TUBB1, TUBB2A, TUBB2B, TUBB3, TUBB4A, TUBB4B, TUBB6, TUBB8, TUBB8B, TUFM, TULP4, TUSC3, TWNK, TXN, U2AF2, UAP1, UBA1, UBA2, UBA3, UBA52, UBA6, UBB, UBC, UBD, UBE2A, UBE2B, UBE2C, UBE2D1, UBE2D2, UBE2D3, UBE2E1, UBE2E3, UBE2F, UBE2G1, UBE2G2, UBE2H, UBE2I, UBE2J2, UBE2K, UBE2L3, UBE2L6, UBE2M, UBE2N, UBE2Q2, UBE2R2, UBE2S, UBE2T, UBE2V2, UBE2W, UBE2Z, UBXN1, UBXN7, UCHL1, UCHL3, UCHL5, UCN, UFD1, UGGT1, UGGT2, UHRF2, UIMC1, ULBP2, UMOD, UQCRC2, UQCRQ, USO1, USP10, USP11, USP12, USP13, USP14, USP15, USP16, USP17L1, USP17L10, USP17L11, USP17L12, USP17L13, USP17L15, USP17L17, USP17L18, USP17L19, USP17L2, USP17L20, USP17L21, USP17L22, USP17L24, USP17L3, USP17L4, USP17L5, USP17L8, USP18, USP19, USP2, USP20, USP21, USP22, USP24, USP25, USP26, USP28, USP3, USP30, USP33, USP34, USP37, USP4, USP42, USP44, USP47, USP48, USP49, USP5, USP7, USP8, USP9X, V00589, VAMP2, VARS1, VARS2, VASH1, VASH2, VBP1, VCAN, VCP, VCPIP1, VCPKMT, VDAC1, VDAC2, VDAC3, VDR, VGF, VHL, VNN1, VNN2, VWA1, WAC, WARS1, WARS2, WDR20, WDR48, WDR5, WDTC1, WFS1, WRAP53, WRN, WSB1, WSB2, X03205, XPC, XPNPEP2, XRCC4, XRN2, YARS1, YARS2, YKT6, YME1L1, YOD1, YY1, ZBED1, ZBTB16, ZBTB35, ZC3H15, ZDHHC2, ZNF350, ZNF598, ZRANB1
Hepatitis B virus genes: X
Human herpesvirus 5 strain AD169 genes: US11